One subsystem of iCN900, a genome-scale metabolic model of Clostridioides difficile 630: 27 reactions and 31 genes.

- D-Glucose 1-phosphate + H2O → D-Glucose + Phosphate in the cytosol. Glucose-1-phosphatase (EC 3.1.3.10), no gene assigned.
- ATP + D-Glucose → ADP + D-Glucose 6-phosphate + H+ in the cytosol. Hexokinase (D-glucose:ATP) (EC 2.7.1.1, 2.7.1.2), encoded by CD630_24590 or CD630_22360.
- D-Glucose 6-phosphate ⇌ D-Fructose 6-phosphate in the cytosol. Glucose-6-phosphate isomerase (EC 5.3.1.9), encoded by pgi [CD630_32850].
- D-Glucose 6-phosphate ⇌ Alpha-D-glucose 6 phosphate in the cytosol. G6PI2_2, no gene assigned.
- Alpha-D-glucose 6 phosphate → D-Fructose 6-phosphate in the cytosol. Glucose-6-phosphateisomerase,glycosome, encoded by pgi [CD630_32850]. Closed in the default model.
- D-Glucose 1-phosphate ⇌ Alpha-D-glucose 6 phosphate in the cytosol. Phosphoglucomutase (EC 5.4.2.2, 5.4.2.5), encoded by pgm [CD630_15770] or CD630_23180 or pgmA [CD630_27800].
- Alpha D-glucose ⇌ D-Glucose in the cytosol. GalMr_2, encoded by CD630_34400.
- D-Glucose → D-Fructose in the cytosol. Xylose isomerase (EC 5.3.1.5), encoded by xylA [CD630_30640] or CD630_05560.
- Dihydroxyacetone phosphate ⇌ Glyceraldehyde 3-phosphate in the cytosol. Triose-phosphate isomerase (EC 5.3.1.1), encoded by tpi [CD630_31720].
- Glyceraldehyde 3-phosphate + H2O + NADP+ → 3-Phospho-D-glycerate + 2 H+ + NADPH in the cytosol. GD3P2, encoded by gapN [CD630_05800].
- 3-Phospho-D-glycerate + ATP ⇌ 3-Phospho-D-glyceroyl phosphate + ADP in the cytosol. Phosphoglycerate kinase (EC 2.7.2.3), encoded by pgk [CD630_31730].
- 3-Phospho-D-glyceroyl phosphate + H+ + NADPH → Glyceraldehyde 3-phosphate + NADP+ + Phosphate in the cytosol. Glyceraldehyde-3-phosphate dehydrogenase (NAD(P)+) (phosphorylating) (EC 1.2.1.13, 1.2.1.59), encoded by gapA [CD630_31740] or gapB [CD630_17670].
- 3-Phospho-D-glyceroyl phosphate + H+ + NADH → Glyceraldehyde 3-phosphate + NAD+ + Phosphate in the cytosol. Glyceraldehyde-3-phosphate dehydrogenase (EC 1.2.1.12, 1.2.1.59), encoded by gapA [CD630_31740] or gapB [CD630_17670].
- D-Glycerate 2-phosphate ⇌ 3-Phospho-D-glycerate in the cytosol. Phosphoglycerate mutase (EC 5.4.2.1, 5.4.2.11, 5.4.2.12), encoded by gpmI [CD630_31710] or CD630_18140.
- D-Glycerate 2-phosphate ⇌ H2O + Phosphoenolpyruvate in the cytosol. Enolase (EC 4.2.1.11), encoded by eno [CD630_31700].
- ADP + H+ + Phosphoenolpyruvate ⇌ ATP + Pyruvate in the cytosol. Pyruvate kinase (EC 2.7.1.40), encoded by pyk [CD630_33940].
- H+ + NADH + Pyruvate → L-Lactate + NAD+ in the cytosol. L-lactate dehydrogenase (EC 1.1.1.27), encoded by ldh [CD630_21640].
- CoA + 2 Oxidized ferredoxin + Pyruvate → Acetyl-CoA + CO2 + 2 Reduced ferredoxin + H+ in the cytosol. Pyruvate-ferredoxin oxidoreductase (EC 1.2.7.11, 1.2.7.1), encoded by CD630_01180 and CD630_21990 and CD630_21980 and pfo [CD630_26820].
- Ethanol + NAD+ ⇌ Acetaldehyde + H+ + NADH in the cytosol. Alcohol dehydrogenase (ethanol) (EC 1.1.1.71, 1.1.1.1), encoded by adhE [CD630_03340] or CD630_30060 or adhE1 [CD630_29660].
- Acetaldehyde + H2O + NAD+ → Acetate + 2 H+ + NADH in the cytosol. Aldehyde dehydrogenase (acetaldehyde, NAD) (EC 1.2.1.3, 1.2.1.5), encoded by aldH [CD630_22060].
- Acetate + ATP + CoA → Acetyl-CoA + AMP + Diphosphate in the cytosol. Acetyl-CoA synthetase (EC 6.2.1.1), encoded by CD630_21960.
- AMP + D-Fructose 1,6-bisphosphate + H+ → ADP + D-Fructose 6-phosphate in the cytosol. PFK  adp (EC 2.7.1.146), no gene assigned.
- D-glucono-1,5-lactone + H2O → D-Gluconate + H+ in the cytosol. DGLACH, no gene assigned.
- 2-Oxobutanoate + CoA + Oxidized ferredoxin → CO2 + Reduced ferredoxin + H+ + Propanoyl-CoA in the cytosol. OBFOX, encoded by CD630_26860.
- ATP + Oxaloacetate → ADP + CO2 + Phosphoenolpyruvate in the cytosol. Phosphoenolpyruvate carboxykinase (EC 4.1.1.49), no gene assigned.
- Dihydrolipolprotein + NAD+ → H+ + Lipoylprotein + NADH in the cytosol. Glycine-cleavage complex (EC 1.8.1.4), encoded by CD630_07230 and acoL [CD630_00390].
- ATP + Alpha D-glucose → ADP + Alpha-D-glucose 6 phosphate + H+ in the cytosol. Glucokinase/hexokinase (glc-A), encoded by CD630_24590 or CD630_22360.

Subsystem: Glycolysis / Gluconeogenesis